ATP-dependent Clp protease adapter protein ClpS (clpS, b0881, UniProt P0A8Q6)

Organism: Escherichia coli K-12 MG1655
General function: response to heat
Specific function: Involved in the modulation of the specificity of the ClpAP-mediated ATP-dependent protein degradation.

Gene Ontology
Function: chaperone binding; proteolysis involved in cellular protein catabolic process; response to heat